Reaction: D-sorbitol 6-phosphate (MNXM1104463) + NADP(+) (MNXM5) = D-glucose 6-phosphate (MNXM1364111) + H(+) (MNXM1) + NADPH (MNXM738702)
Mass and charge balanced.
Compounds:
- D-sorbitol 6-phosphate (MNXM1104463; chebi:60084), C6H13O9P, charge -2, SMILES O=P([O-])([O-])OC[C@@H](O)[C@@H](O)[C@H](O)[C@@H](O)CO
- NADP(+) (MNXM5; chebi:58349), C21H25N7O17P3, charge -3, SMILES NC(=O)C1=CC=C[N+]([C@@H]2O[C@H](COP(=O)([O-])OP(=O)([O-])OC[C@H]3O[C@@H](N4C=NC5=C4N=CN=C5N)[C@H](OP(=O)([O-])[O-])[C@@H]3O)[C@@H](O)[C@H]2O)=C1
- D-glucose 6-phosphate (MNXM1364111; chebi:61548), C6H11O9P, charge -2, SMILES O=P([O-])([O-])OC[C@H]1OC(O)[C@H](O)[C@@H](O)[C@@H]1O
- H(+) (MNXM1; mnx:PROTON), H, charge 1, SMILES [H+]
- NADPH (MNXM738702; chebi:57783), C21H26N7O17P3, charge -4, SMILES NC(=O)C1=CN([C@@H]2O[C@H](COP(=O)([O-])OP(=O)([O-])OC[C@H]3O[C@@H](N4C=NC5=C4N=CN=C5N)[C@H](OP(=O)([O-])[O-])[C@@H]3O)[C@@H](O)[C@H]2O)C=CC1

The same reaction in each source database:
- KEGG: Sorbitol 6-phosphate + NADP+ <=> D-Glucose 6-phosphate + NADPH + H+
- MetaCyc: D-sorbitol 6-phosphate + NADP+ <=> D-glucopyranose 6-phosphate + NADPH + H+

Names: D-sorbitol 6-phosphate:NADP+ 1-oxidoreductase; aldose-6-phosphate reductase (NADPH)
EC numbers: 1.1.1.200 (aldose-6-phosphate reductase (NADPH))
Source identifiers: KEGG R00834, MetaCyc ALDOSE-6-PHOSPHATE-REDUCTASE-NADPH-RXN
MetaNetX MNXR191217
